roxindole
Type: synthetic organic

Targets:
- 5-HT1A receptor [HTR1A] (agonist, partial agonist; pKi 9.4-9.9; human; PMID 10431754, 12388666)
- 5-HT1B receptor [HTR1B] (agonist, partial agonist; pKi 5.8-6.0; human; PMID 10431754, 12388666)
- 5-HT1D receptor [HTR1D] (agonist, partial agonist; pKi 7.0-7.2; human; PMID 10431754, 12388666)
- 5-HT2A receptor [HTR2A] (antagonist; pKi 8.2; human; PMID 12388666)
- 5-HT2B receptor [HTR2B] (antagonist; pKi 7.5; human; PMID 12388666)
- 5-HT2C receptor [HTR2C] (antagonist; pKi 6.5; human; PMID 12388666)
- α1A-adrenoceptor [ADRA1A] (antagonist; pKi 8.6; human; PMID 12388666)
- α2B-adrenoceptor [ADRA2B] (antagonist; pKi 8.3; human; PMID 12388666)
- α2C-adrenoceptor [ADRA2C] (antagonist; pKi 8.8; human; PMID 12388666)
- D2 receptor [DRD2] (agonist, partial agonist; pKi 8.6; human; PMID 12388666)
- D2 receptor [DRD2] (antagonist; pKi 8.6; human; PMID 12388666)
- D3 receptor [DRD3] (agonist, partial agonist; pKi 8.9; human; PMID 12388666)
- D4 receptor [DRD4] (agonist, partial agonist; pKi 8.2; human; PMID 12388666)